MNXR166235: uracil/thymine dehydrogenase

Reaction: AH2 + barbiturate = uracil + A + H2O
Not balanced or not checked.
Compounds:
- AH2 (MNXM1105763; chebi:17499), H4*, charge 0, SMILES [H][*]([H])([H])[H]
- barbiturate (MNXM1105971; chebi:77938), C4H3N2O3, charge -1, SMILES O=C1[CH-]C(=O)NC(=O)N1
- uracil (MNXM1368456; chebi:17568), C4H4N2O2, charge 0, SMILES O=C1C=CNC(=O)N1
- A (MNXM35; chebi:13193), H4*, charge 0, SMILES [H][*]([H])([H])[H]
- H2O (WATER; mnx:WATER), H2O, charge 0, SMILES [H]O[H]
EC numbers: 1.17.99.4 (uracil/thymine dehydrogenase)

The same reaction in each source database:
- Rhea 22752: uracil + A + H2O = barbiturate + AH2 + H(+)
